# ZNF649
Organism: Homo sapiens
Identifier: Q9BS31
Protein name: Zinc finger protein 649

Regulation collected from pathway and interaction resources:
E2F4 (Transcription factor E2F4) regulates transcription of ZNF649 [HTRIdb; PMID 17531812]
Binding partners, no direction known: TRIM28 [HINT, IntAct; PMID 31403225, 33961781, 35271311]

Intercellular roles and location: ecm, intracellular